1,7-diphenyl-4,6-heptadien-3-ol
Mus musculus, Comparative Toxicogenomics Database, MeSH C558048

1,7-diphenyl-4,6-heptadien-3-ol results in increased expression of mRNA:
- Btbd10, Ccn1, Ccnb2, Cdc42se1, Inhbb, Nup50, Socs3, Synpo (PMID 25575267)

1,7-diphenyl-4,6-heptadien-3-ol results in decreased expression of mRNA:
- Txnip (PMID 25575267)

Effects on cell and tissue processes:
- 1,7-diphenyl-4,6-heptadien-3-ol results in increased positive regulation of intracellular estrogen receptor signaling pathway, in Uterus (PMID 25575267)
- 1,7-diphenyl-4,6-heptadien-3-ol results in increased positive regulation of mitotic cell cycle DNA replication, in Endometrium, Epithelium (PMID 25575267)
- 1,7-diphenyl-4,6-heptadien-3-ol results in increased uterine epithelium development, in Endometrium, Epithelium (PMID 25575267)
